Organism: Yersinia pseudotuberculosis serotype O:1b (strain IP 31758)

Sub-pathway: L-threonine from L-aspartate
Step 4 of 5: Homoserine kinase, gene thrB (YpsIP31758_3475), UniProt A7FMF2, EC 2.7.1.39
  L-homoserine + ATP = O-phospho-L-homoserine + ADP + H(+) [RHEA:13985]
  Location: Cytoplasm
  Evidence for the pathway: by sequence model

Pathway: L-threonine biosynthesis (amino-acid biosynthesis) in Yersinia pseudotuberculosis serotype O:1b (strain IP 31758).
